A compound

Properties
  Formula: C25H24O12
  Exact mass: 516.1268
  Mol weight: 516.45

Classification
  Phytochemical compounds > Phenylpropanoids > Monolignols > Caffeate derivatives

Name of this compound: Isochlorogenic acid b
KEGG compound C10468

Cross-references
  CAS: 14534-61-3
  PubChem: 12651
  ChEBI: 5995
  KNApSAcK: C00002751 C00029480
  J-GLOBAL: J93.940D
